Reactive oxygen species
KEGG compound C22381
Also called: ROS

[Pathways]
- Alcoholic liver disease (map04936)
- Parkinson disease (map05012)
- Chemical carcinogenesis - reactive oxygen species (map05208)

[Networks]
- ERK signaling (cancer) (nt06210)
- Other MAPK signaling (cancer) (nt06211)
- PI3K signaling (cancer) (nt06214)
- TNF signaling (cancer) (nt06223)
- HIF-1 signaling (cancer) (nt06225)
- KEAP1-NRF2 signaling (cancer) (nt06226)
- Parkinson disease (nt06463)

[Comment]
- Generic compound
- Hydroxyl radical
- Hydrogen peroxide
- Superoxide

[Cross-references]
- PubChem: 497619741
